Pergolide
Mus musculus, Comparative Toxicogenomics Database, MeSH D010479

Pergolide results in increased expression of mRNA:
- Gdnf, Ngf (PMID 12770616)

Pergolide results in increased secretion of protein:
- Gdnf, Ngf (PMID 12770616)

Interactions in context:
- Pergolide inhibits the reaction [Levodopa results in increased expression of BAX protein] (PMID 15672541)
- Pergolide inhibits the reaction [Levodopa results in increased expression of TRP53 protein] (PMID 15672541)

Effects on cell and tissue processes:
- Pergolide inhibits the reaction [Levodopa results in increased apoptotic process], in Nervous System, Cell Line (PMID 15672541)
- Pergolide inhibits the reaction [[9-cis-retinal results in increased cellular response to high light intensity] which results in increased cell death], in Photoreceptor Cells, Cell Line (PMID 24519941)
- Pergolide inhibits the reaction [Levodopa results in decreased cell population proliferation], in Nervous System, Cell Line (PMID 15672541)
